sulfide-cytochrome-c reductase (flavocytochrome c)
EC 1.8.2.3
Class: Oxidoreductases > Acting on a sulfur group of donors > With a cytochrome as acceptor
Systematic name: hydrogen-sulfide:flavocytochrome c oxidoreductase

Reaction
  hydrogen sulfide + 2 ferricytochrome c = sulfur + 2 ferrocytochrome c + 2 H+

Reactions in KEGG
  Hydrogen sulfide + 2 Ferricytochrome c <=> Sulfur + 2 Ferrocytochrome c + 2 H+ (R09499)

Substrates
  hydrogen sulfide; ferricytochrome c

Products
  sulfur; ferrocytochrome c; H+

Pathways
  Sulfur metabolism (map00920)
  Metabolic pathways (map01100)
  Microbial metabolism in diverse environments (map01120)
  Sulfur cycle (map01320)

Comment
  The enzyme from Allochromatium vinosum contains covalently bound FAD and covalently-bound c-type hemes.

Orthologs
  sulfide dehydrogenase [flavocytochrome c] flavoprotein chain (fccB, K17229)

History
  EC 1.8.2.3 created 2011

References
  Kusai K and Yamanaka T. The oxidation mechanisms of thiosulphate and sulphide in Chlorobium thiosulphatophilum: roles of cytochrome c-551 and cytochrome c-553. Biochim Biophys Acta 325:304-14 (1973) PMID:4357558
  Fukumori Y and Yamanaka T. Flavocytochrome c of Chromatium vinosum. Some enzymatic properties and subunit structure. J Biochem 85:1405-14 (1979) PMID:222744
  Gray GO et al. Partial purification and characterization of two soluble c-type cytochromes from  Chromatium vinosum. Arch Biochem Biophys 222:78-86 (1983) PMID:6301383
  Chen ZW et al. The structure of flavocytochrome c sulfide dehydrogenase from a purple phototrophic bacterium. Science 266:430-2 (1994) PMID:7939681
  Sorokin DYu et al. Purification and characterization of sulfide dehydrogenase from alkaliphilic chemolithoautotrophic sulfur-oxidizing bacteria. FEBS Lett 427:11-4 (1998) PMID:9613590
  Kostanjevecki V et al. A membrane-bound flavocytochrome c-sulfide dehydrogenase from the purple phototrophic sulfur bacterium Ectothiorhodospira vacuolata. J Bacteriol 182:3097-103 (2000) PMID:10809687
